OR5B3 (Homo sapiens): relations recorded in Comparative Toxicogenomics Database
Pathway Commons computed the links between genes from records about chemicals. Many just mean that two genes share a chemical or a treatment in the cited papers.

OR5B3 is affected by CGP 52608 [PMID 28238834]; benzo[a]pyrene [PMID 27901495]; cadmium atom [PMID 24376830].
OR5B3 is in a complex with RORA.